Methylenetetrahydrofolate dehydrogenase (NADP+ dependent) 2, methenyltetrahydrofolate cyclohydrolase (gene MTHFD2, UniProt Q7Z650, HMDBP07379, locus 2p13.1); also called SubName: Methylenetetrahydrofolate dehydrogenase (NADP+ dependent) 2, methenyltetrahydrofolate cyclohydrolase, isoform CRA_b, SubName: cDNA FLJ52745, highly similar to Bifunctional methylenetetrahydrofolatedehydrogenase/cyclohydrolase, mitochondrial

Organism: Homo sapiens
Type: enzyme
EC: 1.5.1.15, 3.5.4.9
General function: Involved in catalytic activity
Domains: THF_DHG_CYH (PF00763), THF_DHG_CYH_C (PF02882)

Pathways:
One carbon pool by folate (map00670)

Associated metabolites:
10-Formyltetrahydrofolate; 5,10-Methenyltetrahydrofolic acid; 5,10-Methylene-THF; Formic acid; Adenosine triphosphate; NAD; ADP; Phosphate; NADH; Tetrahydrofolic acid; Water

Gene Ontology:
Function: binding; catalytic activity
Process: metabolic process; folic acid and derivative biosynthetic process; folic acid and derivative metabolic process; cellular aromatic compound metabolic process; cellular metabolic process

References:
PMID 15489334, PMID 11181995